A biochemical reaction

Equation
Androstenedione + [Reduced NADPH---hemoprotein reductase] + Oxygen <=> 19-Hydroxyandrost-4-ene-3,17-dione + [Oxidized NADPH---hemoprotein reductase] + H2O

Compounds
H2O (C00001, H2O)
Oxygen (C00007, O2)
Androstenedione (C00280, C19H26O2)
[Reduced NADPH---hemoprotein reductase] (C03024)
[Oxidized NADPH---hemoprotein reductase] (C03161)
19-Hydroxyandrost-4-ene-3,17-dione (C05290, C19H26O3)

Substrate-product pairs
Androstenedione / 19-Hydroxyandrost-4-ene-3,17-dione (RC00257)

Pathways
Steroid hormone biosynthesis (map00140)
Metabolic pathways (map01100)

Modules
C19/C18-Steroid hormone biosynthesis, pregnenolone => androstenedione => estrone (M00110)

The reaction described above: androstenedione,NADPH---hemoprotein reductase:oxygen oxidoreductase (19-hydroxylating)
KEGG reaction R01840

Enzymes
aromatase (EC 1.14.14.14)

Orthologs
aromatase (CYP19A, K07434): human CYP19A1

Comment
aromatase, ARO
three successive reactions (R01840+R04759+R02351)
subsequently R04759

Cross-references
RHEA: 38202
